(2Z,6Z)-3,7,11-trimethyldodeca-2,6,10-trien-1-ol (cpd25566) in ModelSEED biochemistry

formula C15H26O, charge 0, mass 222.0; SMILES CC(C)=CCC/C(C)=C\CC/C(C)=C\CO; InChIKey CRDAMVZIKSXKFV-FBXUGWQNSA-N

Synonyms: (Z,Z)-farnesol; 2-cis,6-cis-farnesol; cis,cis-Farnesol

MetaCyc CPD-9101

Consumed in:
- NADP + (2Z,6Z)-3,7,11-trimethyldodeca-2,6,10-trien-1-ol <=> NADPH + H+ + 2-trans,6-trans-Farnesal (rxn35728, EC 1.1.1.71)
- NAD + (2Z,6Z)-3,7,11-trimethyldodeca-2,6,10-trien-1-ol <=> NADH + H+ + 2-trans,6-trans-Farnesal (rxn35729, EC 1.1.1.71)
- NADP + (2Z,6Z)-3,7,11-trimethyldodeca-2,6,10-trien-1-ol => NADPH + 3 H+ + artemisinic aldehyde (rxn36084, EC 1.1.1.71)
- NAD + (2Z,6Z)-3,7,11-trimethyldodeca-2,6,10-trien-1-ol => NADH + 3 H+ + artemisinic aldehyde (rxn36085, EC 1.1.1.71)
- NADP + (2Z,6Z)-3,7,11-trimethyldodeca-2,6,10-trien-1-ol => NADPH + H+ + (11R)-dihydroartemisinic aldehyde (rxn36090, EC 1.1.1.71)
- NAD + (2Z,6Z)-3,7,11-trimethyldodeca-2,6,10-trien-1-ol => NADH + H+ + (11R)-dihydroartemisinic aldehyde (rxn36091, EC 1.1.1.71)